# HMGA2 (high mobility group AT-hook 2)

Organism: Homo sapiens
Source: PhosphoSitePlus regulatory sites

Modified sites with a known effect (1):
- K26 acetylation: PAAPAPQkRGRGRPR | domain AT_hook | function: protein stabilization; molecular association, regulation | other binding: DNA (induced) | PMID 32313942

Protein type: DNA-binding; Oncoprotein
UniProt: P52926
